# WNT1
Organism: Homo sapiens
Protein name: Proto-oncogene Wnt-1

Receptors in cell-cell communication lists:
1. RYK (Inactive tyrosine-protein kinase RYK): listed by Baccin 2019 (via LIANA), CellPhoneDB (via LIANA), CellTalkDB, Cellinker (via LIANA), ConnectomeDB2025, EMBRACE (via LIANA), HPMR (via LIANA), LIANA consensus, LRdb, NicheNet v1, NicheNet v2, OmniPath ligrecextra, Qiao 2014, Ramilowski 2015, connectomeDB2020, iTALK; secreted ligand; inferred from the human pair; literature supported; stimulation; PMID 15454084, 16116452, 23331499
2. FZD8 (Frizzled-8): listed by Baccin 2019 (via LIANA), CellCall (via LIANA), CellPhoneDB (via LIANA), CellTalkDB, ConnectomeDB2025, EMBRACE (via LIANA), HPMR (via LIANA), LRdb, NicheNet v1, NicheNet v2, OmniPath ligrecextra, Qiao 2014, Ramilowski 2015, connectomeDB2020, iTALK; secreted ligand; literature supported; stimulation; PMID 15454084, 28733458, 11448771
3. FZD1 (Frizzled-1): listed by CellCall (via LIANA), CellPhoneDB (via LIANA), CellTalkDB, ConnectomeDB2025, EMBRACE (via LIANA), Kirouac 2010 (via LIANA), LRdb, NicheNet v1, NicheNet v2, OmniPath ligrecextra, Pavlicev 2017, Ramilowski 2015, connectomeDB2020, iTALK; secreted ligand; inferred from the human pair; putative; predicted; stimulation; PMID 24032637, 21752258, 16936075, 22944199, 10557084, 15578921
4. FZD3 (Frizzled-3): listed by Baccin 2019 (via LIANA), CellCall (via LIANA), CellPhoneDB (via LIANA), CellTalkDB, ConnectomeDB2025, EMBRACE (via LIANA), HPMR (via LIANA), LRdb, NicheNet v1, NicheNet v2, OmniPath ligrecextra, Ramilowski 2015, connectomeDB2020, iTALK; secreted ligand; inferred from the human pair; literature supported; stimulation; PMID 14642436, 16116452, 15578921
5. FZD9 (Frizzled-9): listed by Baccin 2019 (via LIANA), CellCall (via LIANA), CellPhoneDB (via LIANA), CellTalkDB, EMBRACE (via LIANA), HPMR (via LIANA), LRdb, NicheNet v1, NicheNet v2, OmniPath ligrecextra, Qiao 2014, Ramilowski 2015, connectomeDB2020, iTALK; secreted ligand; literature supported; stimulation; PMID 9147651
6. LRP6 (Low-density lipoprotein receptor-related protein 6): listed by Baccin 2019 (via LIANA), CellCall (via LIANA), CellTalkDB, ConnectomeDB2025, EMBRACE (via LIANA), LRdb, NicheNet v1, NicheNet v2, OmniPath ligrecextra, Qiao 2014, Ramilowski 2015, connectomeDB2020, iTALK; secreted ligand; literature supported; predicted; stimulation; PMID 11029007, 11448771, 20713706, 33545636, 21071413, 29444668, 10557084, 21078818, 18988627, 23331499
7. LRP5 (Low-density lipoprotein receptor-related protein 5): listed by Baccin 2019 (via LIANA), CellCall (via LIANA), CellTalkDB, ConnectomeDB2025, EMBRACE (via LIANA), LRdb, NicheNet v1, NicheNet v2, OmniPath ligrecextra, Qiao 2014, Ramilowski 2015, iTALK; literature supported; predicted; stimulation; PMID 11336703, 33545636, 21078818, 15578921
8. FZD5 (Frizzled-5): listed by CellCall (via LIANA), CellTalkDB, ConnectomeDB2025, EMBRACE (via LIANA), LRdb, NicheNet v1, OmniPath ligrecextra, Ramilowski 2015, iTALK; putative; predicted; stimulation; PMID 32196115, 28733458
9. FZD7 (Frizzled-7): listed by CellCall (via LIANA), CellTalkDB, ConnectomeDB2025, EMBRACE (via LIANA), LRdb, NicheNet v1, OmniPath ligrecextra, Ramilowski 2015, iTALK; putative; predicted; stimulation; PMID 32196115, 28733458
10. ROR2 (Tyrosine-protein kinase transmembrane receptor ROR2): listed by CellPhoneDB (via LIANA), CellTalkDB, ConnectomeDB2025, ICELLNET v2, LIANA consensus, NicheNet v1, NicheNet v2, connectomeDB2020; Wnt pathway; secreted ligand; predicted; PMID 15388793
11. FZD1+LRP6: listed by CellCall (via LIANA), CellChatDB (via LIANA), CellChatDB v2, Cellinker (via LIANA), ICELLNET v2, LIANA consensus, OmniPath ligrecextra; WNT signalling; secreted signaling; KEGG: hsa04310; Wnt pathway; PMID 23209147, 24032637, 35303793
12. FZD2+LRP6: listed by CellCall (via LIANA), CellChatDB (via LIANA), CellChatDB v2, Cellinker (via LIANA), ICELLNET v2, LIANA consensus, OmniPath ligrecextra; WNT signalling; secreted signaling; KEGG: hsa04310; Wnt pathway; PMID 23209147, 28733458
13. FZD4+LRP6: listed by CellCall (via LIANA), CellChatDB (via LIANA), CellChatDB v2, Cellinker (via LIANA), ICELLNET v2, LIANA consensus, OmniPath ligrecextra; WNT signalling; secreted signaling; KEGG: hsa04310; Wnt pathway; PMID 23209147, 28733458
14. FZD5+LRP6: listed by CellCall (via LIANA), CellChatDB (via LIANA), CellChatDB v2, Cellinker (via LIANA), ICELLNET v2, LIANA consensus, OmniPath ligrecextra; WNT signalling; secreted signaling; KEGG: hsa04310; Wnt pathway; PMID 23209147, 28733458
15. FZD7+LRP6: listed by CellCall (via LIANA), CellChatDB (via LIANA), CellChatDB v2, Cellinker (via LIANA), ICELLNET v2, LIANA consensus, OmniPath ligrecextra; WNT signalling; secreted signaling; KEGG: hsa04310; Wnt pathway; PMID 23209147, 28733458
16. FZD8+LRP6: listed by CellCall (via LIANA), CellChatDB (via LIANA), CellChatDB v2, Cellinker (via LIANA), ICELLNET v2, LIANA consensus, OmniPath ligrecextra; WNT signalling; secreted signaling; KEGG: hsa04310; Wnt pathway; PMID 23209147, 28733458, 15454084
17. FZD1+LRP5: listed by CellCall (via LIANA), CellChatDB (via LIANA), CellChatDB v2, ICELLNET v2, LIANA consensus, OmniPath ligrecextra; WNT signalling; secreted signaling; KEGG: hsa04310; Wnt pathway; PMID 23209147, 24032637, 35303793
18. FZD10+LRP6: listed by CellCall (via LIANA), CellChatDB (via LIANA), CellChatDB v2, Cellinker (via LIANA), LIANA consensus, OmniPath ligrecextra; WNT signalling; secreted signaling; KEGG: hsa04310; PMID 23209147
19. FZD2+LRP5: listed by CellCall (via LIANA), CellChatDB (via LIANA), CellChatDB v2, ICELLNET v2, LIANA consensus, OmniPath ligrecextra; WNT signalling; secreted signaling; KEGG: hsa04310; Wnt pathway; PMID 23209147, 28733458
20. FZD3+LRP6: listed by CellCall (via LIANA), CellChatDB (via LIANA), CellChatDB v2, Cellinker (via LIANA), LIANA consensus, OmniPath ligrecextra; WNT signalling; secreted signaling; KEGG: hsa04310; PMID 23209147
21. FZD4+LRP5: listed by CellCall (via LIANA), CellChatDB (via LIANA), CellChatDB v2, ICELLNET v2, LIANA consensus, OmniPath ligrecextra; WNT signalling; secreted signaling; KEGG: hsa04310; Wnt pathway; PMID 23209147, 28733458
22. FZD5+LRP5: listed by CellCall (via LIANA), CellChatDB (via LIANA), CellChatDB v2, ICELLNET v2, LIANA consensus, OmniPath ligrecextra; WNT signalling; secreted signaling; KEGG: hsa04310; Wnt pathway; PMID 23209147, 28733458
23. FZD6+LRP6: listed by CellCall (via LIANA), CellChatDB (via LIANA), CellChatDB v2, Cellinker (via LIANA), LIANA consensus, OmniPath ligrecextra; WNT signalling; secreted signaling; KEGG: hsa04310; PMID 23209147
24. FZD7+LRP5: listed by CellCall (via LIANA), CellChatDB (via LIANA), CellChatDB v2, ICELLNET v2, LIANA consensus, OmniPath ligrecextra; WNT signalling; secreted signaling; KEGG: hsa04310; Wnt pathway; PMID 23209147, 28733458
25. FZD8+LRP5: listed by CellCall (via LIANA), CellChatDB (via LIANA), CellChatDB v2, ICELLNET v2, LIANA consensus, OmniPath ligrecextra; WNT signalling; secreted signaling; KEGG: hsa04310; Wnt pathway; PMID 23209147, 28733458
26. FZD9+LRP5: listed by CellCall (via LIANA), CellChatDB (via LIANA), CellChatDB v2, Cellinker (via LIANA), LIANA consensus, OmniPath ligrecextra; WNT signalling; secreted signaling; KEGG: hsa04310; PMID 23209147
27. FZD9+LRP6: listed by CellCall (via LIANA), CellChatDB (via LIANA), CellChatDB v2, Cellinker (via LIANA), LIANA consensus, OmniPath ligrecextra; WNT signalling; secreted signaling; KEGG: hsa04310; PMID 23209147, 9147651
28. FZD10+LRP5: listed by CellCall (via LIANA), CellChatDB (via LIANA), CellChatDB v2, LIANA consensus, OmniPath ligrecextra; WNT signalling; secreted signaling; KEGG: hsa04310; PMID 23209147
29. FZD3+LRP5: listed by CellCall (via LIANA), CellChatDB (via LIANA), CellChatDB v2, LIANA consensus, OmniPath ligrecextra; WNT signalling; secreted signaling; KEGG: hsa04310; PMID 23209147
30. FZD6+LRP5: listed by CellCall (via LIANA), CellChatDB (via LIANA), CellChatDB v2, LIANA consensus, OmniPath ligrecextra; WNT signalling; secreted signaling; KEGG: hsa04310; PMID 23209147
31. FZD2 (Frizzled-2): listed by CellCall (via LIANA), ConnectomeDB2025, NicheNet v1, connectomeDB2020; secreted ligand; predicted; PMID 28733458
32. FZD4 (Frizzled-4): listed by CellCall (via LIANA), ConnectomeDB2025, NicheNet v1, connectomeDB2020; secreted ligand; predicted; PMID 28733458
33. CD36 (Platelet glycoprotein 4): listed by CellPhoneDB (via LIANA), LIANA consensus, NicheNet v1; predicted
34. FZD10 (Frizzled-10): listed by CellCall (via LIANA), ConnectomeDB2025, connectomeDB2020; secreted ligand; inferred from the human pair; PMID 24599775
35. SFRP1 (Secreted frizzled-related protein 1): listed by CellPhoneDB v5, NicheNet v1, Qiao 2014; Signaling by WNT inhibition; ligand-ligand; inhibitory; predicted; PMID 12775774
36. FRZB (Secreted frizzled-related protein 3): listed by CellPhoneDB v5, NicheNet v1; Signaling by WNT inhibition; ligand-ligand; inhibitory; predicted; PMID 12775774
37. FZD6 (Frizzled-6): listed by ConnectomeDB2025, NicheNet v1; predicted; PMID 24873871
38. SFRP2 (Secreted frizzled-related protein 2): listed by CellPhoneDB v5, Qiao 2014; Signaling by WNT inhibition; ligand-ligand; inhibitory; PMID 12775774
39. WIF1 (Wnt inhibitory factor 1): listed by CellPhoneDB v5, ICELLNET v2; Signaling by WNT inhibition; ligand-ligand; inhibitory; Wnt pathway; PMID 12775774, 15735684
40. CER1 (Cerberus): listed by CellPhoneDB v5; Signaling by WNT inhibition; ligand-ligand; inhibitory; PMID 10067895
41. FZD8+RYK: listed by OmniPath ligrecextra
42. LRP5+FZD1: listed by CellPhoneDB v5; Signaling by WNT; ligand-receptor; PMID 24032637
43. LRP5+FZD10: listed by CellPhoneDB v5; Signaling by WNT; ligand-receptor; PMID 24532711
44. LRP5+FZD2: listed by CellPhoneDB v5; Signaling by WNT; ligand-receptor; PMID 24532711
45. LRP5+FZD3: listed by CellPhoneDB v5; Signaling by WNT; ligand-receptor; PMID 24532711
46. LRP5+FZD4: listed by CellPhoneDB v5; Signaling by WNT; ligand-receptor; PMID 24532711
47. LRP5+FZD5: listed by CellPhoneDB v5; Signaling by WNT; ligand-receptor; PMID 24532711
48. LRP5+FZD6: listed by CellPhoneDB v5; Signaling by WNT; ligand-receptor; PMID 24532711
49. LRP5+FZD7: listed by CellPhoneDB v5; Signaling by WNT; ligand-receptor; PMID 24532711
50. LRP5+FZD8: listed by CellPhoneDB v5; Signaling by WNT; ligand-receptor; PMID 24532711
51. LRP5+FZD9: listed by CellPhoneDB v5; Signaling by WNT; ligand-receptor; PMID 24532711
52. LRP6+FZD1: listed by CellPhoneDB v5; Signaling by WNT; ligand-receptor; PMID 24032637
53. LRP6+FZD10: listed by CellPhoneDB v5; Signaling by WNT; ligand-receptor; PMID 24532711
54. LRP6+FZD2: listed by CellPhoneDB v5; Signaling by WNT; ligand-receptor; PMID 24532711
55. LRP6+FZD3: listed by CellPhoneDB v5; Signaling by WNT; ligand-receptor; PMID 24532711
56. LRP6+FZD4: listed by CellPhoneDB v5; Signaling by WNT; ligand-receptor; PMID 24532711
57. LRP6+FZD5: listed by CellPhoneDB v5; Signaling by WNT; ligand-receptor; PMID 24532711
58. LRP6+FZD6: listed by CellPhoneDB v5; Signaling by WNT; ligand-receptor; PMID 24532711
59. LRP6+FZD7: listed by CellPhoneDB v5; Signaling by WNT; ligand-receptor; PMID 24532711
60. LRP6+FZD8: listed by CellPhoneDB v5; Signaling by WNT; ligand-receptor; PMID 24532711
61. LRP6+FZD9: listed by CellPhoneDB v5; Signaling by WNT; ligand-receptor; PMID 24532711
62. NOTCH1 (Neurogenic locus notch homolog protein 1): listed by NicheNet v1; predicted
63. RYK+FZD8: listed by CellPhoneDB v5; Signaling by WNT; ligand-receptor
64. SFRP4 (Secreted frizzled-related protein 4): listed by CellPhoneDB v5; Signaling by WNT inhibition; ligand-ligand; inhibitory; PMID 12775774
65. SFRP5 (Secreted frizzled-related protein 5): listed by CellPhoneDB v5; Signaling by WNT inhibition; ligand-ligand; inhibitory; PMID 12775774